MNXR132212: tryptase

Reaction: Tosyl-Gly-Pro-Lys + 4-nitroaniline = Tosyl-Gly-Pro-Lys-p-nitroanilide + H2O
Not balanced or not checked.
Compounds:
- Tosyl-Gly-Pro-Lys (MNXM169254; sabiorkM:29116)
- 4-nitroaniline (MNXM2087; chebi:17064), C6H6N2O2, charge 0, SMILES NC1=CC=C([N+](=O)[O-])C=C1
- Tosyl-Gly-Pro-Lys-p-nitroanilide (MNXM169255; sabiorkM:29117)
- H2O (WATER; mnx:WATER), H2O, charge 0, SMILES [H]O[H]
EC numbers: 3.4.21.59 (tryptase)

The same reaction in each source database:
- SABIO-RK 13658: H2O + Tosyl-Gly-Pro-Lys-p-nitroanilide = 4-Nitroaniline + Tosyl-Gly-Pro-Lys
